Organism: Homo sapiens

Regulation collected from pathway and interaction resources:
- BIRC6+RPS27A complex activates [this gene product] [SIGNOR; PMID 34199813]
- BIRC6+UBA52 complex activates [this gene product] [SIGNOR; PMID 34199813]
- BIRC6+UBB complex activates [this gene product] [SIGNOR; PMID 34199813]
- BIRC6+UBC complex activates [this gene product] [SIGNOR; PMID 34199813]
- RPS27A+UBE2A complex activates [this gene product] [SIGNOR; PMID 34199813]
- RPS27A+UBE2B complex activates [this gene product] [SIGNOR; PMID 34199813]
- RPS27A+UBE2C complex activates [this gene product] [SIGNOR; PMID 34199813]
- RPS27A+UBE2D1 complex activates [this gene product] [SIGNOR; PMID 34199813]
- RPS27A+UBE2D2 complex activates [this gene product] [SIGNOR; PMID 34199813]
- RPS27A+UBE2D3 complex activates [this gene product] [SIGNOR; PMID 34199813]
- RPS27A+UBE2D4 complex activates [this gene product] [SIGNOR; PMID 34199813]
- RPS27A+UBE2E1 complex activates [this gene product] [SIGNOR; PMID 34199813]
- RPS27A+UBE2E2 complex activates [this gene product] [SIGNOR; PMID 34199813]
- RPS27A+UBE2E3 complex activates [this gene product] [SIGNOR; PMID 34199813]
- RPS27A+UBE2G1 complex activates [this gene product] [SIGNOR; PMID 34199813]
- RPS27A+UBE2G2 complex activates [this gene product] [SIGNOR; PMID 34199813]
- RPS27A+UBE2H complex activates [this gene product] [SIGNOR; PMID 34199813]
- RPS27A+UBE2I complex activates [this gene product] [SIGNOR; PMID 34199813]
- RPS27A+UBE2J1 complex activates [this gene product] [SIGNOR; PMID 34199813]
- RPS27A+UBE2J2 complex activates [this gene product] [SIGNOR; PMID 34199813]
- RPS27A+UBE2K complex activates [this gene product] [SIGNOR; PMID 34199813]
- RPS27A+UBE2L3 complex activates [this gene product] [SIGNOR; PMID 34199813]
- RPS27A+UBE2L5 complex activates [this gene product] [SIGNOR; PMID 34199813]
- RPS27A+UBE2L6 complex activates [this gene product] [SIGNOR; PMID 34199813]
- RPS27A+UBE2M complex activates [this gene product] [SIGNOR; PMID 34199813]
- RPS27A+UBE2N complex activates [this gene product] [SIGNOR; PMID 34199813]
- RPS27A+UBE2NL complex activates [this gene product] [SIGNOR; PMID 34199813]
- RPS27A+UBE2Q1 complex activates [this gene product] [SIGNOR; PMID 34199813]
- RPS27A+UBE2Q2 complex activates [this gene product] [SIGNOR; PMID 34199813]
- RPS27A+UBE2R2 complex activates [this gene product] [SIGNOR; PMID 34199813]
- RPS27A+UBE2S complex activates [this gene product] [SIGNOR; PMID 34199813]
- RPS27A+UBE2T complex activates [this gene product] [SIGNOR; PMID 34199813]
- RPS27A+UBE2U complex activates [this gene product] [SIGNOR; PMID 34199813]
- RPS27A+UBE2V1 complex activates [this gene product] [SIGNOR; PMID 34199813]
- RPS27A+UBE2V2 complex activates [this gene product] [SIGNOR; PMID 34199813]
- RPS27A+UBE2W complex activates [this gene product] [SIGNOR; PMID 34199813]
- RPS27A+UBE2Z complex activates [this gene product] [SIGNOR; PMID 34199813]
- UBA52+UBE2A complex activates [this gene product] [SIGNOR; PMID 34199813]
- UBA52+UBE2B complex activates [this gene product] [SIGNOR; PMID 34199813]
- UBA52+UBE2C complex activates [this gene product] [SIGNOR; PMID 34199813]
- UBA52+UBE2D1 complex activates [this gene product] [SIGNOR; PMID 34199813]
- UBA52+UBE2D2 complex activates [this gene product] [SIGNOR; PMID 34199813]
- UBA52+UBE2D3 complex activates [this gene product] [SIGNOR; PMID 34199813]
- UBA52+UBE2D4 complex activates [this gene product] [SIGNOR; PMID 34199813]
- UBA52+UBE2E1 complex activates [this gene product] [SIGNOR; PMID 34199813]
- UBA52+UBE2E2 complex activates [this gene product] [SIGNOR; PMID 34199813]
- UBA52+UBE2E3 complex activates [this gene product] [SIGNOR; PMID 34199813]
- UBA52+UBE2G1 complex activates [this gene product] [SIGNOR; PMID 34199813]
- UBA52+UBE2G2 complex activates [this gene product] [SIGNOR; PMID 34199813]
- UBA52+UBE2H complex activates [this gene product] [SIGNOR; PMID 34199813]
- UBA52+UBE2I complex activates [this gene product] [SIGNOR; PMID 34199813]
- UBA52+UBE2J1 complex activates [this gene product] [SIGNOR; PMID 34199813]
- UBA52+UBE2J2 complex activates [this gene product] [SIGNOR; PMID 34199813]
- UBA52+UBE2K complex activates [this gene product] [SIGNOR; PMID 34199813]
- UBA52+UBE2L3 complex activates [this gene product] [SIGNOR; PMID 34199813]
- UBA52+UBE2L5 complex activates [this gene product] [SIGNOR; PMID 34199813]
- UBA52+UBE2L6 complex activates [this gene product] [SIGNOR; PMID 34199813]
- UBA52+UBE2M complex activates [this gene product] [SIGNOR; PMID 34199813]
- UBA52+UBE2N complex activates [this gene product] [SIGNOR; PMID 34199813]
- UBA52+UBE2NL complex activates [this gene product] [SIGNOR; PMID 34199813]
- UBA52+UBE2Q1 complex activates [this gene product] [SIGNOR; PMID 34199813]
- UBA52+UBE2Q2 complex activates [this gene product] [SIGNOR; PMID 34199813]
- UBA52+UBE2R2 complex activates [this gene product] [SIGNOR; PMID 34199813]
- UBA52+UBE2S complex activates [this gene product] [SIGNOR; PMID 34199813]
- UBA52+UBE2T complex activates [this gene product] [SIGNOR; PMID 34199813]
- UBA52+UBE2U complex activates [this gene product] [SIGNOR; PMID 34199813]
- UBA52+UBE2V1 complex activates [this gene product] [SIGNOR; PMID 34199813]
- UBA52+UBE2V2 complex activates [this gene product] [SIGNOR; PMID 34199813]
- UBA52+UBE2W complex activates [this gene product] [SIGNOR; PMID 34199813]
- UBA52+UBE2Z complex activates [this gene product] [SIGNOR; PMID 34199813]
- UBB+UBE2A complex activates [this gene product] [SIGNOR; PMID 34199813]
- UBB+UBE2B complex activates [this gene product] [SIGNOR; PMID 34199813]
- UBB+UBE2C complex activates [this gene product] [SIGNOR; PMID 34199813]
- UBB+UBE2D1 complex activates [this gene product] [SIGNOR; PMID 34199813]
- UBB+UBE2D2 complex activates [this gene product] [SIGNOR; PMID 34199813]
- UBB+UBE2D3 complex activates [this gene product] [SIGNOR; PMID 34199813]
- UBB+UBE2D4 complex activates [this gene product] [SIGNOR; PMID 34199813]
- UBB+UBE2E1 complex activates [this gene product] [SIGNOR; PMID 34199813]
- UBB+UBE2E2 complex activates [this gene product] [SIGNOR; PMID 34199813]
- UBB+UBE2E3 complex activates [this gene product] [SIGNOR; PMID 34199813]
- UBB+UBE2G1 complex activates [this gene product] [SIGNOR; PMID 34199813]
- UBB+UBE2G2 complex activates [this gene product] [SIGNOR; PMID 34199813]
- UBB+UBE2H complex activates [this gene product] [SIGNOR; PMID 34199813]
- UBB+UBE2I complex activates [this gene product] [SIGNOR; PMID 34199813]
- UBB+UBE2J1 complex activates [this gene product] [SIGNOR; PMID 34199813]
- UBB+UBE2J2 complex activates [this gene product] [SIGNOR; PMID 34199813]
- UBB+UBE2K complex activates [this gene product] [SIGNOR; PMID 34199813]
- UBB+UBE2L3 complex activates [this gene product] [SIGNOR; PMID 34199813]
- UBB+UBE2L5 complex activates [this gene product] [SIGNOR; PMID 34199813]
- UBB+UBE2L6 complex activates [this gene product] [SIGNOR; PMID 34199813]
- UBB+UBE2M complex activates [this gene product] [SIGNOR; PMID 34199813]
- UBB+UBE2N complex activates [this gene product] [SIGNOR; PMID 34199813]
- UBB+UBE2NL complex activates [this gene product] [SIGNOR; PMID 34199813]
- UBB+UBE2Q1 complex activates [this gene product] [SIGNOR; PMID 34199813]
- UBB+UBE2Q2 complex activates [this gene product] [SIGNOR; PMID 34199813]
- UBB+UBE2R2 complex activates [this gene product] [SIGNOR; PMID 34199813]
- UBB+UBE2S complex activates [this gene product] [SIGNOR; PMID 34199813]
- UBB+UBE2T complex activates [this gene product] [SIGNOR; PMID 34199813]
- UBB+UBE2U complex activates [this gene product] [SIGNOR; PMID 34199813]
- UBB+UBE2V1 complex activates [this gene product] [SIGNOR; PMID 34199813]
- UBB+UBE2V2 complex activates [this gene product] [SIGNOR; PMID 34199813]
- UBB+UBE2W complex activates [this gene product] [SIGNOR; PMID 34199813]
- UBB+UBE2Z complex activates [this gene product] [SIGNOR; PMID 34199813]
- UBC+UBE2A complex activates [this gene product] [SIGNOR; PMID 34199813]
- UBC+UBE2B complex activates [this gene product] [SIGNOR; PMID 34199813]
- UBC+UBE2C complex activates [this gene product] [SIGNOR; PMID 34199813]
- UBC+UBE2D1 complex activates [this gene product] [SIGNOR; PMID 34199813]
- UBC+UBE2D2 complex activates [this gene product] [SIGNOR; PMID 34199813]
- UBC+UBE2D3 complex activates [this gene product] [SIGNOR; PMID 34199813]
- UBC+UBE2D4 complex activates [this gene product] [SIGNOR; PMID 34199813]
- UBC+UBE2E1 complex activates [this gene product] [SIGNOR; PMID 34199813]
- UBC+UBE2E2 complex activates [this gene product] [SIGNOR; PMID 34199813]
- UBC+UBE2E3 complex activates [this gene product] [SIGNOR; PMID 34199813]
- UBC+UBE2G1 complex activates [this gene product] [SIGNOR; PMID 34199813]
- UBC+UBE2G2 complex activates [this gene product] [SIGNOR; PMID 34199813]
- UBC+UBE2H complex activates [this gene product] [SIGNOR; PMID 34199813]
- UBC+UBE2I complex activates [this gene product] [SIGNOR; PMID 34199813]
- UBC+UBE2J1 complex activates [this gene product] [SIGNOR; PMID 34199813]
- UBC+UBE2J2 complex activates [this gene product] [SIGNOR; PMID 34199813]
- UBC+UBE2K complex activates [this gene product] [SIGNOR; PMID 34199813]
- UBC+UBE2L3 complex activates [this gene product] [SIGNOR; PMID 34199813]
- UBC+UBE2L5 complex activates [this gene product] [SIGNOR; PMID 34199813]
- UBC+UBE2L6 complex activates [this gene product] [SIGNOR; PMID 34199813]
- UBC+UBE2M complex activates [this gene product] [SIGNOR; PMID 34199813]
- UBC+UBE2N complex activates [this gene product] [SIGNOR; PMID 34199813]
- UBC+UBE2NL complex activates [this gene product] [SIGNOR; PMID 34199813]
- UBC+UBE2Q1 complex activates [this gene product] [SIGNOR; PMID 34199813]
- UBC+UBE2Q2 complex activates [this gene product] [SIGNOR; PMID 34199813]
- UBC+UBE2R2 complex activates [this gene product] [SIGNOR; PMID 34199813]
- UBC+UBE2S complex activates [this gene product] [SIGNOR; PMID 34199813]
- UBC+UBE2T complex activates [this gene product] [SIGNOR; PMID 34199813]
- UBC+UBE2U complex activates [this gene product] [SIGNOR; PMID 34199813]
- UBC+UBE2V1 complex activates [this gene product] [SIGNOR; PMID 34199813]
- UBC+UBE2V2 complex activates [this gene product] [SIGNOR; PMID 34199813]
- UBC+UBE2W complex activates [this gene product] [SIGNOR; PMID 34199813]
- UBC+UBE2Z complex activates [this gene product] [SIGNOR; PMID 34199813]
- E2F4 (Transcription factor E2F4) regulates transcription of [this gene product] [HTRIdb; PMID 17531812]
- FOXP3 (Forkhead box protein P3) regulates transcription of [this gene product] [HTRIdb; PMID 20554955]
- Binding partners, no direction known: SMAD9 [HPRD, SPIKE; PMID 15231748]; TGFBRAP1 [HINT, IntAct; PMID 25266290, 33961781, 35271311]

Intercellular roles and location: intracellular

Target: VPS8
Identifier: Q8N3P4
Protein name: Vacuolar protein sorting-associated protein 8 homolog